Fatty acid degradation in Candidatus Midichloria mitochondrii
Subsystem of Lesiczka2024 - Genome-scale Metabolic Model Midichloria mitochondrii (BioModels MODEL2404170001), a genome-scale metabolic model of Candidatus Midichloria mitochondrii. It holds 4 reactions and 3 genes.
The model assigns no subsystems; reactions are grouped by the KEGG pathway of their KEGG reaction, so a group may be only a fragment of its pathway.

1. Acetyl-CoA C-acetyltransferase, EC 2.3.1.9
   2 Acetyl-CoA ⇌ Acetoacetyl-CoA + CoA  (cytosol)
   Genes: Ir9_Mm_01352 or Ir9_Mm_01353

2. Acetyl-CoA C-acyltransferase (butanoyl-CoA) (r), EC 2.3.1.16, 2.3.1.9
   Acetyl-CoA + Butanoyl-CoA ⇌ 3-Oxohexanoyl-CoA + CoA  (cytosol)

3. Acyl-CoA dehydrogenase (octanoyl-CoA), EC 1.3.3.6, 1.3.8.7, 1.3.8.8, 1.3.99.-, 1.3.99.3
   FAD + Octanoyl-CoA (n-C8:0CoA) ⇌ FADH2 + Trans-Oct-2-enoyl-CoA  (cytosol)

4. Glutaryl-CoA synthetase, EC 6.2.1.6
   ATP + CoA + Glutarate → ADP + Glutaryl-CoA mitochondria + Phosphate  (cytosol)
   Genes: Ir9_Mm_00322

Genes: Ir9_Mm_01352, Ir9_Mm_01353, Ir9_Mm_00322